L-lysine biosynthesis via DAP pathway in Anaeromyxobacter dehalogenans (strain ATCC BAA-258 / DSM 21875 / 2CP-1)

Class: Amino-acid biosynthesis

Sub-pathway: (S)-tetrahydrodipicolinate from L-aspartate
Step 3 of 4: 4-hydroxy-tetrahydrodipicolinate synthase, gene dapA (A2cp1_4217), UniProt B8JAN5, EC 4.3.3.7
  L-aspartate 4-semialdehyde + pyruvate = (2S,4S)-4-hydroxy-2,3,4,5-tetrahydrodipicolinate + H2O + H(+) [RHEA:34171]
  Location: Cytoplasm
  Function: Catalyzes the condensation of (S)-aspartate-beta-semialdehyde [(S)-ASA] and pyruvate to 4-hydroxy-tetrahydrodipicolinate (HTPA).
  Evidence for the pathway: by sequence model
Step 4 of 4: 4-hydroxy-tetrahydrodipicolinate reductase, gene dapB (A2cp1_4216), UniProt B8JAN4, EC 1.17.1.8
  (S)-2,3,4,5-tetrahydrodipicolinate + NAD(+) + H2O = (2S,4S)-4-hydroxy-2,3,4,5-tetrahydrodipicolinate + NADH + H(+) [RHEA:35323]
  (S)-2,3,4,5-tetrahydrodipicolinate + NADP(+) + H2O = (2S,4S)-4-hydroxy-2,3,4,5-tetrahydrodipicolinate + NADPH + H(+) [RHEA:35331]
  Location: Cytoplasm
  Evidence for the pathway: by sequence model
